Pathway: lipoprotein biosynthesis (signal peptide cleavage)
Organism: Salmonella enteritidis PT4 (strain P125109)

Class: Protein modification

Member: Lipoprotein signal peptidase, gene lspA (SEN0047), UniProt B5R1N7, EC 3.4.23.36
  Release of signal peptides from bacterial membrane prolipoproteins. Hydrolyzes -Xaa-Yaa-Zaa-|-(S,diacylglyceryl)Cys-, in which Xaa is hydrophobic (preferably Leu), and Yaa (Ala or Ser) and Zaa (Gly or Ala) have small, neutral side chains.
  Location: Cell inner membrane; Multi-pass membrane protein
  Function: This protein specifically catalyzes the removal of signal peptides from prolipoproteins.
  Evidence for the pathway: by sequence model
